STL1 (SGD:S000002944)
Organism: Saccharomyces cerevisiae S288C
Type: Gene Ontology causal activity model

Annotated activities:
- STL1 acts in glycerol transmembrane transport [PMID 17434487]
- STL1 acts in transmembrane transport [PMID 15703210]
- STL1 has solute:proton symporter activity [PMID 17434487]
Other statements:
- STL1 (located in cell periphery) [PMID 26928762]
- STL1 (located in fungal-type vacuole) [PMID 26928762]
- STL1 (located in plasma membrane) [PMID 15703210]